Longitudinal Transcriptomic Response of the Substantia Nigra to Intrastriatal 6-Hydroxydopamine Reveals Significant Upregulation of Regeneration-Associated Genes
The Longitudinal Transcriptomic Response of the Substantia Nigra to Intrastriatal 6-Hydroxydopamine Reveals Significant Upregulation of Regeneration-Associated Genes. Nicholas M. Kanaan, et al. PLoS One. 2015;10(5):e0127768. PMC4439078, F5

MetaCore Pathway analysis was conducted on the differential gene expression of Cluster-1 at 1 week post-surgery. The data were imported into Cytoscape for visualization. Diamonds represent transcription factors and ovals represent all other proteins. Arrows represent the direction of the interaction. The intensity of red coloring is indicative of the magnitude of upregulation. Values ranged from 1.23 (lightest pink) to 19.2 (darkest red). Of the 88 genes in Cluster-1, 62 had known interactions. The significant level of interaction among the transcripts along with the a priori hypothesis for the existence of Cluster-1 suggests this is a stable, biologically relevant cluster.

Automatic matches of the figure's words to Homo sapiens gene names (unchecked): ITGAL, ITGA1, CEBPE, CEBPA, ECEL1, GADD45A, ATF3, TRIB3, CREM, CD34, MTHFD2, SOX11, JDP2, MMP19, NDC80, DDIT3, FOS, CEBPD, OPRM1, FOXP3, TMEM43, CSRNP1, MKI67, CEBPB, TNFRSF12A, CDCA2, TGFB1, PRRG4, HRK, ISG20, APOH, STK40, ECT2, UCN, MEIS2, LIFR, KIF20A
